L-threonine biosynthesis in Staphylococcus epidermidis (strain ATCC 12228 / FDA PCI 1200)

Class: Amino-acid biosynthesis

Sub-pathway: L-threonine from L-aspartate
Step 4 of 5: Homoserine kinase, gene thrB (SE_1011), UniProt Q8CSQ2, EC 2.7.1.39
  L-homoserine + ATP = O-phospho-L-homoserine + ADP + H(+) [RHEA:13985]
  Location: Cytoplasm
  Evidence for the pathway: by sequence model
